Organism: Mus musculus

Receptors in cell-cell communication lists:
1. [this ligand]: listed by CellChatDB v2, ConnectomeDB2025; PCDH signalling; cell-cell contact; PMID 35253643, 32694982, 25171406

Ligand: Pcdhga9